Pathway: L-leucine biosynthesis
Organism: Klebsiella variicola (strain 342) (Klebsiella pneumoniae)

Class: Amino-acid biosynthesis

Sub-pathway: L-leucine from 3-methyl-2-oxobutanoate
Step 1 of 4: 2-isopropylmalate synthase, gene leuA (KPK_4662), UniProt B5Y1W2, EC 2.3.3.13
  3-methyl-2-oxobutanoate + acetyl-CoA + H2O = (2S)-2-isopropylmalate + CoA + H(+) [RHEA:21524]
  Cofactors: Mn(2+)
  Location: Cytoplasm
  Function: Catalyzes the condensation of the acetyl group of acetyl-CoA with 3-methyl-2-oxobutanoate (2-ketoisovalerate) to form 3-carboxy-3-hydroxy-4-methylpentanoate (2-isopropylmalate).
  Evidence for the pathway: by sequence model
Step 2 of 4: 3-isopropylmalate dehydratase large subunit, gene leuC (KPK_4664), UniProt B5Y1W4, EC 4.2.1.33
  (2R,3S)-3-isopropylmalate = (2S)-2-isopropylmalate [RHEA:32287]
  Cofactors: [4Fe-4S] cluster
  Evidence for the pathway: by sequence model
Step 2 of 4: 3-isopropylmalate dehydratase small subunit, gene leuD (KPK_4665), UniProt B5Y1W5, EC 4.2.1.33
  (2R,3S)-3-isopropylmalate = (2S)-2-isopropylmalate [RHEA:32287]
  Function: Catalyzes the isomerization between 2-isopropylmalate and 3-isopropylmalate, via the formation of 2-isopropylmaleate.
  Evidence for the pathway: by sequence model
